# SORBS2
Organism: Homo sapiens
Identifier: O94875
Protein name: Sorbin and SH3 domain-containing protein 2

Regulation collected from pathway and interaction resources:
ABL1 (Tyrosine-protein kinase ABL1) activates SORBS2 [Adhesome, HPRD, PhosphoPoint, PhosphoSite, SPIKE, SignaLink3, Wang; PMID 12475393, 18559503, 18768933, 9211900, 24475245, 20841568, 21071413, 23331499]
ABL2 (Tyrosine-protein kinase ABL2) activates SORBS2 [HPRD, Lit-BM-17, PhosphoPoint, SPIKE, SignaLink3; PMID 9211900, 20841568, 21071413, 23331499]
CBL (E3 ubiquitin-protein ligase CBL) inhibits SORBS2 [Adhesome, HPRD, Lit-BM-17, SIGNOR, Wang; PMID 12475393, 15128873, 20886612]
PTK2B (Protein-tyrosine kinase 2-beta) acts on SORBS2 [Adhesome, HPRD, PhosphoPoint, Wang; PMID 15128873, 16125169, 20886612]
AKT1 (RAC-alpha serine/threonine-protein kinase) acts on SORBS2 [Adhesome, DOMINO, HPRD, Lit-BM-17, PhosphoPoint, SPIKE; PMID 15784622]
PAK1 (Serine/threonine-protein kinase PAK 1) acts on SORBS2 [Adhesome, DOMINO, HPRD, PhosphoPoint, SPIKE; PMID 15784622]
PRKACA (cAMP-dependent protein kinase catalytic subunit alpha) acts on SORBS2 [PhosphoSite; PMID 25429109]
AR (Androgen receptor) regulates transcription of SORBS2 [HOCOMOCO, HTRIdb, ReMap, DoRothEA confidence C; PMID 20610535]
FOXP3 (Forkhead box protein P3) regulates transcription of SORBS2 [HTRIdb; PMID 20554955]
NR1I2 (Nuclear receptor subfamily 1 group I member 2) induces transcription of SORBS2 [HTRI, HTRIdb, DoRothEA confidence D; PMID 19129222]
Phosphorylation at Tyr50 by ABL1 [PhosphoSite]
Phosphorylation at Tyr59 by ABL1 [PhosphoSite]
Phosphorylation at Tyr164 by ABL1 [PhosphoSite]
Phosphorylation at Tyr175 by ABL1 [PhosphoSite]
Phosphorylation at Ser259 by PRKACA [PhosphoSite]
Phosphorylation at Tyr573 by ABL1 [PhosphoSite]
Binding partners, no direction known: ACTN1 [Adhesome, Lit-BM-17, Wang; PMID 16125169, 20886612]; ADAM15 [DOMINO, HPRD, SPIKE; PMID 16374509]; DLGAP4 [BioGRID, HINT, HPRD, HuRI; PMID 10521485]; DNM2 [Adhesome, Wang; PMID 15659545]; PAK2 [DOMINO, HPRD, Lit-BM-17, SPIKE; PMID 16374509]; PALLD [Adhesome, Lit-BM-17, Wang; PMID 16125169]; SEMA6A [HPRD, SPIKE; PMID 12421765, 17145710]; SYNJ1 [DOMINO, HINT, HPRD, Lit-BM-17, SPIKE; PMID 11292345, 35914814]; VCL [Adhesome, HPRD; PMID 10521485, 20886612]; YWHAE [HINT, HPRD, SPIKE; PMID 36931259, 16189514, 17145710]; YWHAZ [HINT, IntAct, Lit-BM-17, SPIKE; PMID 15161933, 36931259, 21988832]

Intercellular roles and location: intracellular, intracellular intercellular related, plasma membrane
SignaLink pathways: Receptor tyrosine kinase